EC 1.3.5.1: succinate dehydrogenase (BRENDA) (part 4 of 12)

Leys, D.; Tsapin, A.S.; Nealson, K.H.; Meyer, T.E.; Cusanovich, M.A.; Van Beeumen, J.J. Structure and mechanism of the flavocytochrome c fumarate reductase of Shewanella putrefaciens MR-1 (1999), Nat. Struct. Biol., 6, 1113-1117.
Organisms: Shewanella putrefaciens, Shewanella putrefaciens MR-1
Protein: MR-1 [Shewanella putrefaciens, Shewanella putrefaciens MR-1]
Substrates and products: succinate + electron acceptor <=> fumarate + reduced acceptor [Shewanella putrefaciens, Shewanella putrefaciens MR-1]
Cofactors: flavin [Shewanella putrefaciens]
Localisation: periplasm [Shewanella putrefaciens]

Ackrell, B.A.C.; Armstrong, F.A.; Cochran, B.; Sucheta, A.; Yu, T. Classification of fumarate reductases and succinate dehydrogenases based upon their contrasting behavior in the reduced benzylviologen/fumarate assay (1993), FEBS Lett., 326, 92-94.
Organisms: Ascaris suum, Bacillus subtilis, Bos taurus, Escherichia coli, Mammalia, Rattus norvegicus, Saccharomyces cerevisiae
Substrates and products: fumarate + electron donor <=> succinate + oxidized donor [Bacillus subtilis, Escherichia coli, Rattus norvegicus, Saccharomyces cerevisiae, Bos taurus, Ascaris suum]; classification of fumarate reductases and succinate dehydrogenases based on voltammetric studies [Mammalia, Bacillus subtilis, Escherichia coli, Rattus norvegicus, Saccharomyces cerevisiae, Bos taurus, Ascaris suum]; succinate + electron acceptor <=> fumarate + reduced acceptor [Mammalia, Bacillus subtilis, Escherichia coli, Rattus norvegicus, Saccharomyces cerevisiae, Bos taurus, Ascaris suum]
Localisation: mitochondrion [Mammalia, Bos taurus, Ascaris suum]
Source tissue: heart [Bos taurus]

Coles, C.J.; Holm, R.H.; Kurtz, D.M; Orme-Johnson, W.H.; Rawlings, J.; Singer, T.P.; Wong, G.B. Characterization of the iron-sulfur centers in succinate dehydrogenase (1979), Proc. Natl. Acad. Sci. USA, 76, 3805-3808.
Organisms: Mammalia
Metals and ions: Fe-S-clusters contains two 2Fe-2S-centers and one 4Fe-4S-center per mol of histidyl flavin

Weiss, H.; Kolb, H.J. Isolation of mitochondrial succinate: ubiquinone reductase, cytochrome c reductase and cytochrome c oxidase from Neurospora crassa using nonionic detergent (1979), Eur. J. Biochem., 99, 139-149.
Organisms: Neurospora crassa
Protein: succinate dehydrogenase
Subunits: trimer (1 * 72000, 1 * 28000, 1 * 14000)
Molecular weight: 14000 Da (1 * 72000, 1 * 28000, 1 * 14000); 28000 Da (1 * 72000, 1 * 28000, 1 * 14000); 72000 Da (1 * 72000, 1 * 28000, 1 * 14000)

Horsefield, R.; Yankovskaya, V.; Tornroth, S.; Luna-Chavez, C.; Stambouli, E.; Barber, J.; Byrne, B.; Cecchini, G.; Iwata, S. Using rational screening and electron microscopy to optimize the crystallization of succinate:ubiquinone oxidoreductase from Escherichia coli (2003), Acta Crystallogr. Sect. D, 59, 600-602.
Organisms: Escherichia coli
Natural substrates and products: succinate + ubiquinone -> fumarate + ubiquinol
Localisation: membrane (membrane bound); mitochondrion
Crystal structure: hanging-drop vapour-diffusion, SQR in 20 mM Tris-HCl, pH 7.6, 0.05% THESIT is mixed with an equal volume of reservoir solution containing 100 mM Na-HEPES, pH 7.5, 200 mM, CaCl2 and 28% polyethylene glycol 400, crystals diffract to 2.6 A resolution
Cloning: expression in Escherichia coli
Purification: recombinant SQR, Q-Sepharose, Poros 50HQ, Sephacryl S-300
Names used: SQR

Morita, N.; Iizuka, K.; Okita, K.; Oikawa, T.; Yonezawa, K.; Nagai, T.; Tokumitsu, Y.; Murakami, T.; Kitabatake, A.; Kawaguchi, H. Exposure to pressure stimulus enhances succinate dehydrogenase activity in L6 myoblasts (2004), Am. J. Physiol., 287, E1064-1069.
Organisms: Rattus norvegicus
Natural substrates and products: succinate + acceptor -> fumarate + reduced acceptor
Substrates and products: succinate + WST-1 -> fumarate + reduced WST-1
Localisation: membrane; mitochondrion
Source tissue: myoblast (pressure stimulus enhances SDH activity approx. 3fold)
Names used: SDH

Scallet, A.C.; Haley, R.L.; Scallet, D.M.; Duhart, H.M.; Binienda, Z.K. 3-nitropropionic acid inhibition of succinate dehydrogenase (complex II) activity in cultured Chinese hamster ovary cells: antagonism by L-carnitine (2003), Ann. N. Y. Acad. Sci., 993, 305-312.
Organisms: Cricetulus griseus
Natural substrates and products: succinate + acceptor -> fumarate + reduced acceptor
Substrates and products: succinate + nitro blue tetrazolium -> fumarate + formazan (yellow dye; product: blue dye)
Inhibitors (-): 3-nitropropionic acid (irreversible inactivation, 0.00001 mM, 50% inhibition)
Localisation: mitochondrion
Source tissue: CHO cell
Names used: SDH

Tomitsuka, E.; Goto, Y.; Taniwaki, M.; Kita, K. Direct evidence for expression of type II flavoprotein subunit in human complex II (succinate-ubiquinone reductase) (2003), Biochem. Biophys. Res. Commun., 311, 774-779.
Organisms: Homo sapiens
Natural substrates and products: succinate + ubiquinone -> fumarate + ubiquinol
Inhibitors (-): atpenin A5 (0.0000042 mM, 50% inhibition); malonate (0.18 mM, 50% inhibition)
Specific activity: 0.024 µmol/min/mg (SQR activity in raji cells); 0.039 µmol/min/mg (SQR activity in HT-29 cells)
Localisation: mitochondrion
Source tissue: brain (expression of 2 distinct flavoprotein subunits); heart (expression of 2 distinct flavoprotein subunits); HT-29 cell; kidney (expression of 2 distinct flavoprotein subunits); liver; liver (expression of 2 distinct flavoprotein subunits); RAJI cell (express only type II Fp subunit of SQR complex); skeletal muscle (expression of 2 distinct flavoprotein subunits)
Cloning: cloning of 2 distinct cDNAs of flavoprotein subunit of SQR
Names used: complex II; SQR

Lemire, B.D.; Oyedotun, K.S. The Saccharomyces cerevisiae mitochondrial succinate:ubiquinone oxidoreductase (2002), Biochim. Biophys. Acta, 1553, 102-116.
Organisms: Saccharomyces cerevisiae
Natural substrates and products: succinate + ubiquinone -> fumarate + ubiquinol
Cofactors: FAD (localized in Sdh1, i.e. the flavoprotein subunit)
Metals and ions: Iron (Sdh2 subunit contains [2Fe-2S], 4[Fe-4S] and [3Fe-4S] clusters)
Inhibitors (-): 2-n-heptyl-4-hydroxyquinoline-N-oxide; 2-Thenoyltrifluoroacetone; 3-methylcarboxin; sec-butyl-4,6-dinitrophenol (non-competitive inhibition)
Localisation: membrane (SDH is attached to the membrane through Sdh3 and Sdh4 subunits); mitochondrion
Variants: D117V (reduced covalent FAD content); H99L (reduced covalent FAD content); K132E (mutation in Sdh4 subunit affects heme assembly); K132G (mutation in Sdh4 subunit affects heme assembly); K132Q (mutation in Sdh4 subunit, reduced heme content); K132V (mutation in Sdh4 subunit affects heme assembly)
Subunits: tetramer (1 * 70185, + 1 * 30229, + 1 * 16675, + 1 * 16638, subunits Sdh1, Sdh2, Sdh3 and Sdh4)
Molecular weight: 16638 Da (1 * 70185, + 1 * 30229, + 1 * 16675, + 1 * 16638, subunits Sdh1, Sdh2, Sdh3 and Sdh4); 16675 Da (1 * 70185, + 1 * 30229, + 1 * 16675, + 1 * 16638, subunits Sdh1, Sdh2, Sdh3 and Sdh4); 30229 Da (1 * 70185, + 1 * 30229, + 1 * 16675, + 1 * 16638, subunits Sdh1, Sdh2, Sdh3 and Sdh4); 70185 Da (1 * 70185, + 1 * 30229, + 1 * 16675, + 1 * 16638, subunits Sdh1, Sdh2, Sdh3 and Sdh4); 150000 Da (blue native gel electrophoresis)
Names used: SDH

Cecchini, G.; Schröder, I.; GUnsalus, R.P.; Maklashina, E. Succinate dehydrogenase and fumrate reductase from Escherichia coli (2002), Biochim. Biophys. Acta, 1553, 140-157.
Organisms: Escherichia coli
Protein: frdA (P00363) (encoded by the sdhCDAB gene clusters; frdA (P00363): encoded by the frdABCD gene clusters)
Reaction and mechanism: succinate + a quinone = fumarate + a quinol (can also function as a fumarate reductase)
Substrates and products: fumarate + menaquinol <=> succinate + menaquinone (enzyme is expressed under anaerobic conditions, transcription is coupled to that of the succinate-ubiquinone oxidase, EC 1.3.5.1); succinate + ubiquinone-8 <=> fumarate + ubiquinol-8
Cofactors: FAD (covalently attached to the enzyme to enable succinate oxidation)
Metals and ions: Iron (iron-sulfur subunit with 3 distinct [4Fe-4S], [3Fe-3S], and [2Fe-2S] clusters, i.e., organized in 2 domains, all participate in electron transfer, overview)
Inhibitors (-): 2-n-heptyl-4-hydroxyquinoline-N-oxide; 5,6-dihydro-2-methyl-1,4-oxathiin-3-carboxanilide (i.e., carboxin); Pentachlorophenol
Ki: for Pentachlorophenol (with menaquinone EC 1.3.5.4, fumarate reduction: 0.013 mM, pH 7.8, 30°C); for 5,6-dihydro-2-methyl-1,4-oxathiin-3-carboxanilide (with menaquinone EC 1.3.5.4, fumarate reduction: 0.030 mM, pH 7.8, 30°C); for Pentachlorophenol (with menaquinone EC 1.3.5.4, succinate oxidation: 0.017 mM, pH 7.8, 30°C); for 5,6-dihydro-2-methyl-1,4-oxathiin-3-carboxanilide (with menaquinone EC 1.3.5.4, succinate oxidation: 0.035 mM, pH 7.8, 30°C); 0.000075 mM for 2-n-heptyl-4-hydroxyquinoline-N-oxide (fumarate reduction, pH 7.8, 30°C); 0.0002 mM for 2-n-heptyl-4-hydroxyquinoline-N-oxide (succinate oxidation, pH 7.8, 30°C); 0.023 mM for Pentachlorophenol (fumarate reduction, pH 7.8, 30°C); 0.037 mM for Pentachlorophenol (succinate oxidation, pH 7.8, 30°C)
KM: for succinate (fumarate reduction. 0.0013 mM, with ubiquinone, reaction of succinate-ubiquinone oxidase EC 1.3.5.1); for fumarate (with menaquinone EC 1.3.5.4, succinate oxidation: 0.003 mM, pH 7.8, 30°C); 0.0015 mM for succinate (fumarate reduction, pH 7.8, 30°C); 0.002 mM for succinate (fumarate reduction, pH 7.8, 30°C); 0.005 mM for fumarate (succinate oxidation, pH 7.8, 30°C); 0.0054 mM for fumarate (succinate oxidation, pH 7.8, 30°C)
kcat: for succinate (fumarate reduction. 28 s-1, with ubiquinone, reaction of succinate-ubiquinone oxidase EC 1.3.5.1); for fumarate (with menaquinone EC 1.3.5.4: , succinate oxidation: 3.4 s-1, pH 7.8, 30°C); 1.7 s-1 for fumarate (succinate oxidation, pH 7.8, 30°C); 14 s-1 for succinate (fumarate reduction, pH 7.8, 30°C); 85 s-1 for succinate (fumarate reduction, pH 7.8, 30°C); 177 s-1 for fumarate (succinate oxidation, pH 7.8, 30°C)
Function: physiological function (the QFR complex provides electron transport during anaerobic cell growth conditions. The transcription of the frdABCD operon responds to environmental as well as internal cell signals to modulate gene expression. The transcription is coupled to that of the succinate-ubiquinone oxidase, EC 1.3.5.1, overview); physiological function (the SQR complex provides electron transport during aerobic cell growth conditions. The transcription of the sdhCDAB operon responds to environmental as well as internal cell signals to modulate gene expression. The transcription is coupled to that of the menaquinol-fumarate oxidoreductase, EC 1.3.5.4, overview)
Expression: up-regulated (the QFR complex provides electron transport during anaerobic cell growth conditions. The transcription of the frdABCD operon responds to environmental as well as internal cell signals to modulate gene expression. The transcription is coupled to that of the succinate-ubiquinone oxidase, EC 1.3.5.1, overview); up-regulated (the SQR complex provides electron transport during aerobic cell growth conditions. The transcription of the sdhCDAB operon responds to environmental as well as internal cell signals to modulate gene expression. The transcription is coupled to that of the menaquinol-fumarate oxidoreductase, EC 1.3.5.4, overview)
Localisation: membrane (membrane-bound, the catalytic domain is bound to the cytoplasmic membrane by 2 hydrophobic membrane anchor subunits that also form the sites of interaction with quinones)
Variants: His44 mutant contains non-covalently bound FAD and loose the ability to oxidize succinate
Subunits: cf. EC 1.3.5.1, both complexes contain a catalytic domain, composed of a subunit with a covalently bound flavin cofactor, the dicarboxlyate binding site, and an iron-sulfur subunit, which contains three distince iron-sulfur clusters. The catalytic domain is bound to the cytoplasmic membrane by two hydrophobic membrane anchor subunits that also form the sites for interaction with quinones. The catalytic domain is highly conserved and reflect the biochemical and structural similarity of EC 1.3.5.1 (SQR) and 1.3.5.4 (QFR). SQR, in addition to differences in the type of quinones it uses as compared to QFR, is known to contain a single B556 heme moiety, showing to have bis-histidine axial ligation
pH optimum: 7.8 (assay at)
pH range: pH profile analysis, both EC 1.3.5.1 and 1.3.5.4 show a similar profile, suggesting that similar amino acid residues may be involved in quinol deprotonation and oxidation in Escherichia coli enzymes
Temperature optimum: 30 °C (assay at)
Crystal structure: PDB code: 1FUM, structure of the QFR monomer, with the covalently bound FAD cofactor, showing the iron-sulfur clusters [4Fe-4S], [3Fe-3S], and [2Fe-2S] and the two menaquinone molecules
Cloning: gene cluster frdABCD encoding 4 subunits, DNA and amino acid sequence analysis, overepression; gene cluster sdhCDAB encoding 4 subunits, DNA and amino acid sequence analysis, overepression
Names used: menaquinol-fumarate oxidoreductase (cf. EC 1.3.5.1, succinate-ubiquinone oxidoreductase, structurally and functionally related membrane-bound enzyme complexes); QFR; SQR; succinate-ubiquinone oxidoreductase (cf. EC 1.3.5.4, menaquinol-fumarate oxidoreductase, structurally and functionally related membrane-bound enzyme complexes)

Pereira, M.M.; Teixeira, M. Is a Q-cycle-like mechanism operative in dihaemic succinate:quinone and quinol:fumarate oxidoreductases? (2003), FEBS Lett., 543, 1-4.
Organisms: Bacillus subtilis, Rhodothermus marinus
Natural substrates and products: succinate + ubiquinone -> fumarate + ubiquinol [Bacillus subtilis, Rhodothermus marinus]
Localisation: membrane (presence of 2 B type haem in the membrane anchoring subunits) [Bacillus subtilis, Rhodothermus marinus]
Names used: SQR [Bacillus subtilis, Rhodothermus marinus]

Cecchini, G.; Maklashina, E.; Yankovskaya, V.; Iverson, T.M.; Iwata, S. Variation in proton donor/acceptor pathways in succinate:quinone oxidoreductases (2003), FEBS Lett., 545, 31-38.
Organisms: Escherichia coli
Natural substrates and products: succinate + ubiquinone -> fumarate + ubiquinol
Cofactors: FAD
Metals and ions: Iron (SdhB subunit contains [2Fe-2S], [4Fe-4S] and [3Fe-4S] clusters)
Localisation: membrane (membrane bound)
Subunits: tetramer
Molecular weight: 120000 Da
Names used: SQR

Oyedotun, K.S.; Lemire, B.D. The Quinone-binding sites of the Saccharomyces cerevisiae succinate-ubiquinone oxidoreductase (2001), J. Biol. Chem., 276, 16936-16943.
Organisms: Saccharomyces cerevisiae
Natural substrates and products: succinate + ubiquinone -> fumarate + ubiquinol
Substrates and products: succinate + 2,3-dimethoxy-5-methyl-6-decyl-1,4-benzoquinone -> fumarate + 2,3-dimethoxy-5-methyl-6-decyl-1,4-benzoquinol
Inhibitors (-): 2-sec-butyl-4,6-dinitrophenol (non-competitive inhibition)
KM: 0.0037 mM for 2,3-Dimethoxy-5-methyl-6-decyl-1,4-benzoquinone (22°C)
kcat: 3.6 s-1 for 2,3-Dimethoxy-5-methyl-6-decyl-1,4-benzoquinone (22°C)
Localisation: membrane
Variants: F69V (mutation in anchor subunit Sdh4, 56% of wild-type kcat); H99L (mutation in anchor subunit Sdh4, 29% of wild-type kcat); S71A (mutation in anchor subunit Sdh4, 43% of wild-type kcat); Y89OCH (substitution with stop codon truncates Sdh4 by removing the third predicted transmembrane segment, 22% of wild-type activity)
Thermal stability: 40 °C (no loss of activity after 10 min); 65 °C (almost complete loss of activity after 10 min); 68 °C (approx. 50% loss of activity after 10 min)
Names used: complex II; SDH

Maklashina, E.; Rothery, R.A.; Weiner, J.H.; Cecchini, G. Retention of heme in axial ligand mutants of succinate-ubiquinone xxidoreductase (complex II) from Escherichia coli (2001), J. Biol. Chem., 276, 18968-18976.
Organisms: Escherichia coli
Natural substrates and products: succinate + ubiquinone -> fumarate + ubiquinol
Substrates and products: succinate + oxidized phenazine ethosulfate <=> fumarate + reduced phenazine ethosulfate; succinate + phenazine ethosulfate -> fumarate + reduced phenazine ethosulfate
Cofactors: FAD (flavoprotein subunit SdhA)
Metals and ions: Iron ([2Fe-2S], [4Fe-4S] and [3Fe-4S] clusters in SdhB subunit)
Inhibitors (-): Pentachlorophenol
Ki: 0.017 mM for Pentachlorophenol (30°C, pH 7.8); 0.083 mM for Pentachlorophenol (30°C, pH 7.8, H84L mutant)
KM: 0.0025 mM for succinate (30°C, pH 7.8); 0.04 mM for succinate (30°C, pH 7.8, H84L mutant)
kcat: 78 s-1 for succinate (30°C, pH 7.8); 82 s-1 for oxidized phenazine ethosulfate (30°C, pH 7.8)
Variants: H71Q (mutation in SdhC subunit, 82% and 69% of wild-type kcat with succinate-phenazine ethosulfate and succinate, respectively); H84L (mutation in SdhC subunit, 54% and 23% of wild-type kcat with succinate-phenazine ethosulfate and succinate, respectively)
Purification: recombinant SQR
Names used: complex II; SQR

Messner, K.R.; Imlay, J.A. Mechanism of superoxide and hydrogen peroxide formation by fumarate reductase, succinate dehydrogenase, and aspartate oxidase (2002), J. Biol. Chem., 277, 42563-42571.
Organisms: Escherichia coli
Natural substrates and products: succinate + acceptor -> fumarate + reduced acceptor
Substrates and products: succinate + acceptor -> fumarate + reduced acceptor (Sdh produces only superoxide and no H2O2 upon flavin autoxidation, even at high concentrations of succinate)
Metals and ions: Iron (contains [2Fe-2S], [4Fe-4S] and [3Fe-4S] clusters)
Names used: SDH

Guo, J.; Lemire, B.D. The ubiquinone-binding site of the Saccharomyces cerevisiae succinate-ubiquinone oxidoreductase is a source of superoxide (2003), J. Biol. Chem., 278, 47629-47635.
Organisms: Saccharomyces cerevisiae
Natural substrates and products: succinate + ubiquinone -> fumarate + ubiquinol
Localisation: membrane; mitochondrion
Variants: P190Q (mutation in Sdh2 subunit, mutants have reduced succinate-ubiquinone oxidoreductase activity and are hypersensitive to oxygen and paraquat); S94E (mutation in Sdh4 subunit, mutants have reduced succinate-ubiquinone oxidoreductase activity and are hypersensitive to oxygen and paraquat)
Names used: SDH

Oyedotun, K.S.; Lemire, B.D. The quaternary structure of the Saccharomyces cerevisiae succinate dehydrogenase: homology modeling, cofactor docking, and molecular dynamics simulation studies (2004), J. Biol. Chem., 279, 9424-9431.
Organisms: Saccharomyces cerevisiae
Natural substrates and products: succinate + ubiquinone -> fumarate + ubiquinol
Cofactors: FAD (in Sdh1 subunit); heme (single heme localized between Sdh3 and Sdh4 subunits); ubiquinone
Metals and ions: Iron ([2Fe-2S], [3Fe-4S] and [4Fe-4S] clusters in Sdh2 subunit)
Inhibitors (-): sec-butyl-4,6-dinitrophenol
Localisation: membrane; mitochondrion
Subunits: tetramer
Names used: SDH

Oyedotun, K.S.; Yau, P.F.; Lemire, B.D. Identification of the heme Axial ligands in the cytochrome b562 of the Saccharomyces cerevisiae succinate dehydrogenase (2004), J. Biol. Chem., 279, 9432-9439.
Organisms: Saccharomyces cerevisiae
Natural substrates and products: succinate + ubiquinone -> fumarate + ubiquinol
Substrates and products: succinate + 2,3-dimethoxy-5-methyl-6-decyl-1,4-benzoquinone -> fumarate + 2,3-dimethoxy-5-methyl-6-decyl-1,4-benzoquinol
KM: 0.0034 mM for 2,3-Dimethoxy-5-methyl-6-decyl-1,4-benzoquinone (22°C)
kcat: 60 s-1 for 2,3-Dimethoxy-5-methyl-6-decyl-1,4-benzoquinone (22°C)
Localisation: membrane; mitochondrion
Variants: C78A (mutation in Sdh4 subunit, 94% of wild-type kcat for 2,3-dimethoxy-5-methyl-6-decyl-1,4-benzoquinone reduction); C78H (mutation in Sdh4 subunit, 53% of wild-type kcat for 2,3-dimethoxy-5-methyl-6-decyl-1,4-benzoquinone reduction); C85A (mutation in Sdh4 subunit, 94% of wild-type kcat for 2,3-dimethoxy-5-methyl-6-decyl-1,4-benzoquinone reduction); H106A (mutation in Sdh3 subunit, 78% of wild-type kcat for 2,3-dimethoxy-5-methyl-6-decyl-1,4-benzoquinone reduction); H113A (mutation in Sdh3 subunit, 61% of wild-type kcat for 2,3-dimethoxy-5-methyl-6-decyl-1,4-benzoquinone reduction); H30A (mutation in Sdh3 subunit, 97% of wild-type kcat for 2,3-dimethoxy-5-methyl-6-decyl-1,4-benzoquinone reduction); H37A (mutation in Sdh4 subunit, 100% of wild-type kcat for 2,3-dimethoxy-5-methyl-6-decyl-1,4-benzoquinone reduction); H46A (mutation in Sdh3 subunit, 45% of wild-type kcat for 2,3-dimethoxy-5-methyl-6-decyl-1,4-benzoquinone reduction); H46D (mutation in Sdh3 subunit, 47% of wild-type kcat for 2,3-dimethoxy-5-methyl-6-decyl-1,4-benzoquinone reduction); H84A (mutation in Sdh3 subunit, 97% of wild-type kcat for 2,3-dimethoxy-5-methyl-6-decyl-1,4-benzoquinone reduction); H99A (mutation in Sdh4 subunit, 75% of wild-type kcat for 2,3-dimethoxy-5-methyl-6-decyl-1,4-benzoquinone reduction)
Names used: SDH

Dekker, P.B.D.; Hogendoorn, P.C.W.; Kuipers-Dijkshoorn, N.; Prins, F.A.; van Duinen, S.G.; Taschner, P.E.M.; van der Mey, A.G.L.; Cornelisse, C.J. SDHD mutations in head and neck paragangliomas result in destabilization of complex II in the mitochondrial respiratory chain with loss of enzymatic activity and abnormal mitochondrial morphology (2003), J. Pathol., 201, 480-486.
Organisms: Homo sapiens
Natural substrates and products: succinate + ubiquinone -> fumarate + ubiquinol
Localisation: mitochondrion
Source tissue: loss of SDH activity in chief cells is found in the majority, i.e. 90%, of head and neck paragaliomas; myocardium; renal tubule (epithelium)
Names used: SDH

Elorza, A.; Leon, G.; Gomez, I.; Mouras, A.; Holuigue, L.; Araya, A.; Jordana, X. Nuclear SDH2-1 and SDH2-2 genes, encoding the iron-sulfur subunit of mitochondrial complex II in Arabidopsis, have distinct cell-specific expression patterns and promoter activities (2004), Plant Physiol., 136, 4072-4087.
Organisms: Arabidopsis thaliana
Protein: SDH2-2 (Q8LB02), SDH2-1 (Q8LBZ7)
Natural substrates and products: succinate + acceptor -> fumarate + reduced acceptor
Localisation: membrane
Source tissue: flower (highest expression); inflorescence; root; stem
Names used: SDH2-1; SDH2-2

Miyadera, H.; Shiomi, K.; Ui, H.; Yamaguchi, Y.; Masuma, R.; Tomoda, H.; Miyoshi, H.; Osanai, A.; Kita, K.; Omura, S. Atpenins, potent and specific inhibitors of mitochondrial complex II (succinate-ubiquinone oxidoreductase) (2003), Proc. Natl. Acad. Sci. USA, 100, 473-477.
Organisms: Bos taurus, Rattus norvegicus
Natural substrates and products: succinate + ubiquinone -> fumarate + ubiquinol [Rattus norvegicus, Bos taurus]
Substrates and products: succinate + 2,3-dimethoxy-5-methyl-6-geranyl-1,4-benzoquinone -> fumarate + 2,3-dimethoxy-5-methyl-6-geranyl-1,4-benzoquinol [Rattus norvegicus, Bos taurus]
Inhibitors (-): 2-heptyl-4-hydroxyquinoline N-oxide (more than 0.1 mM, 50% inhibition) [Bos taurus]; 4,4,4-trifluoro-1-(2-thienyl)-1,3-butanedione (0.006 mM, 50% inhibition) [Bos taurus]; atpenin A4 (0.00001 mM, 50% inhibition) [Bos taurus]; atpenin A4 (0.000024 mM, 50% inhibition) [Rattus norvegicus]; atpenin A5 (0.000004 mM, 50% inhibition) [Bos taurus, Rattus norvegicus]; carboxin (0.001 mM, 50% inhibition) [Bos taurus]; harzianopyridone (0.00002 mM, 50% inhibition) [Bos taurus]; harzianopyridone (0.0002 mM, 50% inhibition) [Rattus norvegicus]
Ki: 0.000001 mM for atpenin A5 (25°C, pH 7.5) [Bos taurus]; 0.000007 mM for atpenin A4 (25°C, pH 7.5) [Bos taurus]; 0.000007 mM for harzianopyridone (25°C, pH 7.5) [Bos taurus]
Localisation: membrane [Bos taurus]; mitochondrion [Rattus norvegicus, Bos taurus]
Source tissue: heart [Bos taurus]; liver [Rattus norvegicus]
Names used: complex II [Bos taurus]; SQR [Rattus norvegicus, Bos taurus]

Yankovskaya, V.; Horsefield, R.; Tornroth, S.; Luna-Chavez, C.; Miyoshi, H.; Leger, C.; Byrne, B.; Cecchini, G.; Iwata, S. Architecture of succinate dehydrogenase and reactive oxygen species generation (2003), Science, 299, 700-704.
Organisms: Escherichia coli
Protein: sdhA (P0AC41)
Natural substrates and products: succinate + ubiquinone -> fumarate + ubiquinol
Cofactors: FAD
Subunits: trimer (3 * 120000 Da, SQR is packed as a trimer, determined by crystal structure analysis)
Molecular weight: 120000 Da (3 * 120000 Da, SQR is packed as a trimer, determined by crystal structure analysis); 360000 Da (trimer)
Crystal structure: structure of SQR at 2.6 A resolution; structure of SQR is reported at 2.6 A resolution. The SQR redox centers are arranged in a manner that aids the prevention of reactive oxygen species formation at the flavin adenine dinucleotide. This is likely to be the main reason SQR is expressed during aerobic respiration rather than the related enzyme fumarate reductase, which produces high levels of reactive oxygen species
Names used: SQR; succinate dehydrogenase

Huang, L.S.; Borders, T.M.; Shen, J.T.; Wang, C.J.; Berry, E.A. Crystallization of mitochondrial respiratory complex II from chicken heart: a membrane-protein complex diffracting to 2.0 A (2005), Acta Crystallogr. Sect. D, 61, 380-387.
Organisms: Gallus gallus
Localisation: mitochondrion
Source tissue: heart
Crystal structure: sitting-drop vapour diffusion method. the crystals have the potential to diffract at least 2.0 A with optimization of post-crystal-growth treatment and cryoprotection. The most common form of crystals is the space group P2(1)2(1)2(1) with approximate unit-cell parameters a = 70 A, b = 84 A, c = 290 A. On a few occasions using slightly different conditions a second form has been obtained with space group P2(1) and unit cell parameters a = 120 A, b = 201 A, c = 68 A, alpha = beta = gamma = 90°
Names used: complex II; succinate:ubiquinone oxidoreductase

Kurokawa, T.; Sakamoto, J. Purification and characterization of succinate:menaquinone oxidoreductase from Corynebacterium glutamicum (2005), Arch. Microbiol., 183, 317-324.
Organisms: Corynebacterium glutamicum
Substrates and products: efficiency with different quinones, in decreasing order: phenazine methosulfate, decylubiquinone, duroquinone, menadione, 2,3-dimethyl-1,4-naphthoquinone; succinate + 2,3-dimethoxy-5-methyl-6-decyl-1,4-benzoquinone <=> fumarate + 2,3-dimethoxy-5-methyl-6-decyl-1,4-benzoquinol; succinate + decylubiquinone -> fumarate + ?; succinate + phenazine methosulfate -> fumarate + ? (phenazine methosulfate as direct electron acceptor and 2,6-dichlorophenolindophenol as final acceptor)
Cofactors: heme (enzyme contains two heme molecules. Presence of protoheme IX, absence of the other heme types. The ratio of protoheme IX to the SQR protomer is 1.5, there are two protoheme IX-binding sites in SQR)
Inhibitors (-): 2-n-heptyl-4-hydroxyquinoline (inhibition of succinate dehydrogenase activity using 2,3-dimethoxy-5-methyl-6-decyl-1,4-benzoquinone or 2,6-dichlorophenolindophenol as electron acceptor); 2-n-heptyl-4-hydroxyquinoline N-oxide (inhibitory to the succinate dehydrogenase activity assay using 2,3-dimethoxy-5-methyl-6-decyl-1,4-benzoquinone and 2,6-dichloroindophenol as the electron acceptor, not inhibitory to the succinate dehydrogenase activity assay using phenazine methosulfate and 2,6-dichloroindophenol); p-benzoquinone (inhibition of succinate dehydrogenase activity using phenazone methosulfate or 2,6-dichlorophenolindophenol as electron acceptor; inhibitory to the succinate dehydrogenase activity assay using phenazine methosulfate and 2,6-dichloroindophenol)
Ki: 0.0009 mM for 2-n-heptyl-4-hydroxyquinoline (purified enzyme)
KM: 0.25 mM for succinate (30°C, pH 7.0)
Specific activity: 57.5 µmol/min/mg; 57.5 µmol/min/mg (pH 7.0, 30°C)
Subunits: 3 * 29000 + 3 * 67000 + 3 * 23000, homotrimeric complex of the protomer composed of three different subunits (29000 Da, 67000 Da and 23000 Da), SDS-PAGE; trimer (trimer of the heterotrimeric protomer. 67000, subunit SdhA, 29000, subunit SdhB, 23000, subunit SdhC, SDS-PAGE)
Molecular weight: 23000 Da (3 * 29000 + 3 * 67000 + 3 * 23000, homotrimeric complex of the protomer composed of three different subunits (29000 Da, 67000 Da and 23000 Da), SDS-PAGE); 29000 Da (3 * 29000 + 3 * 67000 + 3 * 23000, homotrimeric complex of the protomer composed of three different subunits (29000 Da, 67000 Da and 23000 Da), SDS-PAGE); 67000 Da (3 * 29000 + 3 * 67000 + 3 * 23000, homotrimeric complex of the protomer composed of three different subunits (29000 Da, 67000 Da and 23000 Da), SDS-PAGE); 410000 Da (PAGE); 410000 Da (non-denaturing PAGE)
pH optimum: 7
Temperature optimum: 30 °C
Names used: SQR; succinate:menaquinone oxidoreductase

Fernandes, A.S.; Konstantinov, A.A.; Teixeira, M.; Pereira, M.M. Quinone reduction by Rhodothermus marinus succinate:menaquinone oxidoreductase is not stimulated by the membrane potential (2005), Biochem. Biophys. Res. Commun., 330, 565-570.
Organisms: Rhodothermus marinus
Substrates and products: succinate + phenazine methosulfate + 2,6-dichlorophenolindophenol -> fumarate + ? (quinone reduction by Rhodothermus marinus succinate:menaquinone oxidoreductase is not stimulated by the membrane potential)
kcat: 80 s-1 for succinate (reaction with phenazine methosulfate and 2,6-dichlorophenolindophenol)
Names used: succinate:menaquinone oxidoreductase

Zhao, Z.; Rothery, R.A.; Weiner, J.H. Effects of site-directed mutations in Escherichia coli succinate dehydrogenase on the enzyme activity and production of superoxide radicals (2006), Biochem. Cell Biol., 84, 1013-1021.
Organisms: Escherichia coli
Substrates and products: succinate + ubiquinone -> fumarate + ubiquinol
Cofactors: FAD
Variants: H71L (mutation significantly reduces the succinate-ubiquinone reductase activity of the enzyme, mutant enzyme produces more superoxide than the wild-type enzyme); H91L (mutant enzyme produces more superoxide than the wild-type enzyme); I28E (mutation significantly reduces the succinate-ubiquinone reductase activity of the enzyme, mutant enzyme produces more superoxide than the wild-type enzyme)
Names used: SdhCDAB

Huang, L.; Shen, J.T.; Wang, A.C.; Berry, E.A. Crystallographic studies of the binding of ligands to the dicarboxylate site of Complex II, and the identity of the ligand in the "oxaloacetate-inhibited" state (2006), Biochim. Biophys. Acta, 1757, 1073-1083.
Organisms: Gallus gallus
Localisation: mitochondrion
Crystal structure: structure of complex II in presence of oxaloacetate or with the endogenous inhibitor bound, structure of the malonate-bound complex
Names used: complex II; succinate:ubiquinone oxidoreductase

Schilling, B.; Murray, J.; Yoo, C.B.; Row, R.H.; Cusack, M.P.; Capaldi, R.A.; Gibson, B.W. Proteomic analysis of succinate dehydrogenase and ubiquinol-cytochrome c reductase (complex II and III) isolated by immunoprecipitation from bovine and mouse heart mitochondria (2006), Biochim. Biophys. Acta, 1762, 213-222.
Organisms: Bos taurus, Mus musculus
Cofactors: FAD (covalent FAD modification of flavoprotein subunit 1 from complex II) [Mus musculus]
Localisation: mitochondrion [Mus musculus, Bos taurus]
Source tissue: heart [Mus musculus, Bos taurus]
Post-translational modification: flavoprotein (covalent FAD modification of flavoprotein subunit 1 from complex II) [Mus musculus]
Subunits: x * 68000 (subunit 1) + x * 28400 (subunit 2) + x * 15300 (subunit 3) + x * 11100 (subunit 4), calculated from sequence [Mus musculus, Bos taurus]
Molecular weight: 11100 Da (x * 68000 (subunit 1) + x * 28400 (subunit 2) + x * 15300 (subunit 3) + x * 11100 (subunit 4), calculated from sequence) [Mus musculus, Bos taurus]; 15300 Da (x * 68000 (subunit 1) + x * 28400 (subunit 2) + x * 15300 (subunit 3) + x * 11100 (subunit 4), calculated from sequence) [Mus musculus, Bos taurus]; 28400 Da (x * 68000 (subunit 1) + x * 28400 (subunit 2) + x * 15300 (subunit 3) + x * 11100 (subunit 4), calculated from sequence) [Mus musculus, Bos taurus]; 68000 Da (x * 68000 (subunit 1) + x * 28400 (subunit 2) + x * 15300 (subunit 3) + x * 11100 (subunit 4), calculated from sequence) [Mus musculus, Bos taurus]
pI: 6.4 (calculated from sequence, subunit 1) [Mus musculus, Bos taurus]; 7.8 (calculated from sequence, subunit 4) [Mus musculus, Bos taurus]; 8.5 (calculated from sequence, subunit 2) [Mus musculus, Bos taurus]; 9.2 (calculated from sequence, subunit 3) [Mus musculus, Bos taurus]
Names used: complex II [Mus musculus, Bos taurus]